RHEA:83467: a neolactoside IV3-a-Gal-nLc4Cer(d18:1(4E)) + GDP-beta-L-fucose = a neolactoside IV(3)-alpha-Gal,III(3)-alpha-Fuc-nLc4Cer(d18:1(4E)) + GDP + H(+)

Participants:
- a neolactoside IV3-a-Gal-nLc4Cer(d18:1(4E)) [α-D-Gal-(1→3)-β-D-Gal-(1→4)-β-D-GlcNAc-(1→3)-β-D-Gal-(1→4)-D-Glc-(1↔1')-Cer]: CHEBI:61633; formula C51H89N2O28R, charge 0; SMILES *C(=O)N[C@@H](COC1O[C@H](CO)[C@@H](O[C@@H]2O[C@H](CO)[C@H](O)[C@H](O[C@@H]3O[C@H](CO)[C@@H](O[C@@H]4O[C@H](CO)[C@H](O)[C@H](O[C@H]5O[C@H](CO)[C@H](O)[C@H](O)[C@H]5O)[C@H]4O)[C@H](O)[C@H]3NC(C)=O)[C@H]2O)[C@H](O)[C@H]1O)[C@H](O)/C=C/CCCCCCCCCCCCC
- GDP-beta-L-fucose [GDP-β-L-fucose(2−)]: CHEBI:57273; formula C16H23N5O15P2, charge -2; SMILES C[C@@H]1O[C@H](OP(=O)([O-])OP(=O)([O-])OC[C@H]2O[C@@H](n3cnc4c(=O)[nH]c(N)nc43)[C@H](O)[C@@H]2O)[C@@H](O)[C@H](O)[C@@H]1O
- a neolactoside IV(3)-alpha-Gal,III(3)-alpha-Fuc-nLc4Cer(d18:1(4E)) [α-D-galactosyl-(1→3)-β-D-galactosyl-(1→4)-[α-L-fucosyl-(1→3)]-N-acetyl-β-D-glucosaminyl-(1→3)-β-D-galactosyl-(1→4)-β-D-glucosyl-(1↔1')-ceramide(d18:1(4E))]: CHEBI:144578; formula C57H99N2O32R, charge 0; SMILES *C(=O)N[C@@H](CO[C@@H]1O[C@H](CO)[C@@H](O[C@@H]2O[C@H](CO)[C@H](O)[C@H](O[C@@H]3O[C@H](CO)[C@@H](O[C@@H]4O[C@H](CO)[C@H](O)[C@H](O[C@H]5O[C@H](CO)[C@H](O)[C@H](O)[C@H]5O)[C@H]4O)[C@H](O[C@@H]4O[C@@H](C)[C@@H](O)[C@@H](O)[C@@H]4O)[C@H]3NC(C)=O)[C@H]2O)[C@H](O)[C@H]1O)[C@H](O)/C=C/CCCCCCCCCCCCC
- GDP [GDP(3−)]: CHEBI:58189; formula C10H12N5O11P2, charge -3; SMILES Nc1nc2c(ncn2[C@@H]2O[C@H](COP(=O)([O-])OP(=O)([O-])[O-])[C@@H](O)[C@H]2O)c(=O)[nH]1
- H(+) [hydron]: CHEBI:15378; formula H, charge 1; SMILES [H+]
Reaction SMILES (left to right): *C(=O)N[C@@H](COC1O[C@H](CO)[C@@H](O[C@@H]2O[C@H](CO)[C@H](O)[C@H](O[C@@H]3O[C@H](CO)[C@@H](O[C@@H]4O[C@H](CO)[C@H](O)[C@H](O[C@H]5O[C@H](CO)[C@H](O)[C@H](O)[C@H]5O)[C@H]4O)[C@H](O)[C@H]3NC(C)=O)[C@H]2O)[C@H](O)[C@H]1O)[C@H](O)/C=C/CCCCCCCCCCCCC.C[C@@H]1O[C@H](OP(=O)([O-])OP(=O)([O-])OC[C@H]2O[C@@H](N3/C=N\C4=C3N=C(N)NC4=O)[C@H](O)[C@@H]2O)[C@@H](O)[C@H](O)[C@@H]1O>>*C(=O)N[C@@H](CO[C@@H]1O[C@H](CO)[C@@H](O[C@@H]2O[C@H](CO)[C@H](O)[C@H](O[C@@H]3O[C@H](CO)[C@@H](O[C@@H]4O[C@H](CO)[C@H](O)[C@H](O[C@H]5O[C@H](CO)[C@H](O)[C@H](O)[C@H]5O)[C@H]4O)[C@H](O[C@@H]4O[C@@H](C)[C@@H](O)[C@@H](O)[C@@H]4O)[C@H]3NC(C)=O)[C@H]2O)[C@H](O)[C@H]1O)[C@H](O)/C=C/CCCCCCCCCCCCC.NC1=NC2=C(N=CN2[C@@H]2O[C@H](COP(=O)([O-])OP(=O)([O-])[O-])[C@@H](O)[C@H]2O)C(=O)N1.[H+]
Status: preliminary, chemically balanced.
Comment: Inferred from experimental evidence in RHEA:48380
Specific form of: alpha-D-galactosyl-(1->3)-beta-D-galactosyl-(1->4)-N-acetyl-beta-D-glucosaminyl-(1->3)-beta-D-galactosyl-(1->4)-beta-D-glucosyl-(1<->1')-ceramide + GDP-beta-L-fucose = a neolactoside IV(3)-alpha-Gal,III(3)-alpha-Fuc-nLc4Cer + GDP + H(+) (RHEA:48380)
